IL2RG: pathway-derived functional interactions
Reactome functional interaction network. Organism: Homo sapiens.

- IL2RG acts on [activation, catalysis] HRAS, KRAS, NRAS.
- IL2RG acts on [activation, same complex, shared input] GRB2, IRS1, PIK3CA, PIK3R1, PTPN6, SHC1, STAT1, STAT3, STAT5A, STAT5B.
- IL2RG acts on [activation, same reaction] MAP2K1, MAP2K2, MAPK14.
- IL2RG acts on [activation] AKT1, BCL2, CBL, CRKL, ETS1, IKZF3, MAPK11, MAPK8, MAPK9, PRKCB, PRKCE, PRKCZ, SGMS1, SMPD1, UGCG.
- IL2RG acts on and is acted on by [activation] RHOA.
- IL2RG acts on and is inhibited (-) by [activation, inhibition, same complex, same reaction] SOCS1.
- IL2RG acts on and is inhibited (-) by [activation, inhibition, same complex, shared input] DOK2, PTPN11.
- IL2RG acts on and is inhibited (-) by [activation, inhibition, same reaction] SOCS3.
- IL2RG inhibits (-) [inhibition, same complex, shared input] IL2, IL2RA.
- IL2RG is acted on by [activation, same complex, same reaction, shared input] JAK2.
- IL2RG is acted on by [activation] B2M, CD247, CD3D, CD3E, CD3G, CD8A, CD8B, HLA-A, TRAV3, TRB.
- IL2RG is acted on by [expression control] CEBPB, CTCF, EP300, FOXA1, HNF4A, JUND, MEF2A, MEF2C, MYC, NANOG, RAD21, SP1, SPI1, TCF12, TFAP2A.
- IL2RG is functionally linked, without direction, to [activation, inhibition, same complex, shared input] STAT6.
- IL2RG is functionally linked, without direction, to [same complex, same reaction, shared input] IL4, IL4R.
- IL2RG is functionally linked, without direction, to [same complex, shared input] FES, FYN, GAB2, IL15, IL15RA, IL21, IL21R, IL7, IL7R, IL9, IL9R, INPP5D, INPPL1, IRS2, MAPK1, MAPK3, PIK3CB, PIK3CD, PTK2B, SOS1, STAM, STAM2, STAT4, SYK.
- IL2RG is functionally linked, without direction, to [same reaction] CD40LG, CISH, IL12A, IL12B, IL12RB1, IL12RB2, RAF1, TYK2.
- IL2RG is inhibited by (-) [inhibition, same complex, same reaction, shared input] JAK1, JAK3.
- IL2RG is inhibited by (-) [inhibition, same complex, shared input] IL2RB, LCK.
- IL2RG is inhibited by (-) [inhibition] RASA1, SOCS5.